Pathway: L-methionine biosynthesis via salvage pathway
Organism: Solibacter usitatus (strain Ellin6076)

Class: Amino-acid biosynthesis

Sub-pathway: L-methionine from S-methyl-5-thio-alpha-D-ribose 1-phosphate
Step 1 of 6: Methylthioribose-1-phosphate isomerase, gene mtnA (Acid_1486), UniProt Q028S4, EC 5.3.1.23
  5-(methylsulfanyl)-alpha-D-ribose 1-phosphate = 5-(methylsulfanyl)-D-ribulose 1-phosphate [RHEA:19989]
  Evidence for the pathway: by sequence model
